oryzin
EC 3.4.21.63
Class: Hydrolases > Acting on peptide bonds (peptidases) > Serine endopeptidases
Also called: Aspergillus alkaline proteinase; aspergillopeptidase B; API 21; aspergillopepsin B; aspergillopepsin F; Aspergillus candidus alkaline proteinase; Aspergillus flavus alkaline proteinase; Aspergillus melleus semi-alkaline proteinase; Aspergillus oryzae alkaline proteinase; Aspergillus parasiticus alkaline proteinase; Aspergillus serine proteinase; Aspergillus sydowi alkaline proteinase; Aspergillus soya alkaline proteinase; Aspergillus melleus alkaline proteinase; Aspergillus sulphureus alkaline proteinase; prozyme; P 5380; kyorinase; seaprose S; semi-alkaline protease; sumizyme MP; prozyme 10; onoprose; onoprose SA; protease P; promelase

Reaction
Hydrolysis of proteins with broad specificity, and of Bz-Arg-OEt > Ac-Tyr-OEt. Does not hydrolyse peptide amides

Comment
A peptidase of family S8 (subtilisin family), not containing cysteine, that is the predominant extracellular alkaline endopeptidase of the mold Aspergillus oryzae. Identical or closely related enzymes are produced by A. flavus and A. sojae [2,3,4]

Orthologs
oryzin (ALP, K18549)

History
EC 3.4.21.63 created 1992 (EC 3.4.21.14 created 1961 as EC 3.4.4.16, transferred 1972 to EC 3.4.21.14, modified 1986, part incorporated 1992)

References
Nakagawa Y. Alkaline proteinases from Aspergillus. Methods Enzymol 19:581-591 (1970)
Hayashi K and Terada M. Some characteristics of hydrolysis of synthetic substrates and proteins by the alkaline proteases from Aspergillus sojae. Agric Biol Chem 36:1755-1765 (1972)
Turkova J et al. Alkaline proteinases of the genus Aspergillus. Biochim Biophys Acta 257:257-63 (1972) PMID:4623338
Morihara K et al. Comparative study of various serine alkaline proteinases from microorganisms. Esterase activity against N-acylated peptide ester substrates. Arch Biochem Biophys 165:72-9 (1974) PMID:4441086
Spadari S et al. Highly restricted specificity of the serine proteinase aspergillopeptidase B. Biochim Biophys Acta 359:267-72 (1974) PMID:4859351
